A drug

Properties:
- Formula: SnF2
- Exact mass: 157.8990
- Mol weight: 156.71

Efficacy:
- Dental caries prophylactic

Diseases:
- Dental decay

The drug described above: Stannous fluoride (USP)
KEGG drug D05919
Also called: Gingimed (TN)

Classification:
- Anatomical Therapeutic Chemical (ATC) classification > A ALIMENTARY TRACT AND METABOLISM > A01 STOMATOLOGICAL PREPARATIONS > A01A STOMATOLOGICAL PREPARATIONS > A01AA Caries prophylactic agents > A01AA04 Stannous fluoride
- Rx-to-OTC switch list in the USA [br08315.html]

Comment:
- ATC code: A01AA04

Cross-references:
- CAS: 7783-47-3
- PubChem: 47207577
- ChEBI: 135933
- J-GLOBAL: J134.260F
